MNXR187589: reaction in the MetaNetX namespace

Reaction: diphosphate + AMP = ATP + ACP + L-glutamate
Not balanced or not checked.
Compounds:
- diphosphate (MNXM11; chebi:33019), HO7P2, charge -3, SMILES [H]OP(=O)([O-])OP(=O)([O-])[O-]
- AMP (MNXM728294; chebi:456215), C10H12N5O7P, charge -2, SMILES NC1=NC=NC2=C1N=CN2[C@@H]1O[C@H](COP(=O)([O-])[O-])[C@@H](O)[C@H]1O
- ATP (MNXM3; chebi:30616), C10H12N5O13P3, charge -4, SMILES NC1=NC=NC2=C1N=CN2[C@@H]1O[C@H](COP(=O)([O-])OP(=O)([O-])OP(=O)([O-])[O-])[C@@H](O)[C@H]1O
- ACP (MNXM740696; seedM:cpd11493)
- L-glutamate (MNXM741173; chebi:29985), C5H8NO4, charge -1, SMILES [NH3+][C@@H](CCC(=O)[O-])C(=O)[O-]

The same reaction in each source database:
- ModelSEED rxn47701: ATP + L-Glutamate + ACP = PPi + AMP
